# GLI3 (GLI family zinc finger 3)

Organism: Homo sapiens
Source: HTRIdb
Content: experimentally verified transcription factor binding to human genes, grouped by technique and paper

Chromatin Immunoprecipitation, PMID 20562908 (1):
- TNFRSF10A (TNF receptor superfamily member 10a)
